5-(N,N-hexamethylene)amiloride
Canis lupus familiaris, Comparative Toxicogenomics Database, MeSH C057360

Effects on cell and tissue processes:
- 5-(N,N-hexamethylene)amiloride inhibits the reaction [Arsenic Trioxide results in increased positive regulation of cell population proliferation], in Cells, Cultured (PMID 23236503)
